# Tricyclic antidepressant
KEGG drug group DG01728

Class:
Neuropsychiatric agent

Members:
Desipramine
D07791  Desipramine (INN)
D00812  Desipramine hydrochloride (JAN/USP)  <US>
Imipramine
D08070  Imipramine (INN)
D00815  Imipramine hydrochloride (JP18/USP)  <JP/US>
D08071  Imipramine pamoate (USP)  <US>
Clomipramine
D07727  Clomipramine (INN)
D00811  Clomipramine hydrochloride (JP18/USP)  <JP/US>
Opipramol
D08297  Opipramol (INN)
D01477  Opipramol hydrochloride (JAN/USAN)
Trimipramine
D00394  Trimipramine (USAN/INN)
D02408  Trimipramine maleate (JAN/USP)  <JP/US>
Lofepramine
D08140  Lofepramine (INN)
D01285  Lofepramine hydrochloride (JAN/USAN)
Dibenzepin
D07812  Dibenzepin (INN)
D01314  Dibenzepin hydrochloride (JAN/USAN)
Amitriptyline
D07448  Amitriptyline (INN)
D00809  Amitriptyline hydrochloride (JP18/USP)  <JP/US>
Nortriptyline
D08288  Nortriptyline (INN)
D00816  Nortriptyline hydrochloride (JP18/USP/INN)  <JP/US>
Protriptyline
D08447  Protriptyline (INN)
D00484  Protriptyline hydrochloride (USP)  <US>
Doxepin
D07875  Doxepin (INN)
D00814  Doxepin hydrochloride (USP)  <US>
D04605  Iprindole (USAN/INN)
Melitracen
D08171  Melitracen (INN)
D01110  Melitracen hydrochloride (JAN/USAN)
Butriptyline
D07601  Butriptyline (INN)
D03199  Butriptyline hydrochloride (USAN)
Dosulepin
D07872  Dosulepin (INN)
D01546  Dothiepin hydrochloride (USAN); Dosulepin hydrochloride (JAN)  <JP>
D00228  Amoxapine (JP18/USP/INN)  <JP/US>
D02565  Dimetacrine (INN)
D07335  Amineptine (INN)
D07336  Quinupramine (INN)
Imipraminoxide
D07334  Imipraminoxide (INN)
D08072  Imipraminoxide hydrochloride
D02704  Tampramine fumarate (USAN)
D03038  Azipramine hydrochloride (USAN)
D03491  Cidoxepin hydrochloride (USAN)
D04556  Intriptyline hydrochloride (USAN)
D04652  Ketipramine fumarate (USAN)
D05231  Octriptyline phosphate (USAN)
